Triethanolamine degradation pathway (EAWAG Biocatalysis/Biodegradation Database)

Triethanolamine Pathway Map
Over 1.2 billion pounds of triethanolamine are produced annually in the United States. Triethanolamine is widely used as an ingredient in emulsifiers, thickeners, wetting agents, detergents, and alkalinizing agents in cosmetic products; as a chemical intermediate for anionic and nonionic surfactants and surface active agents in household cleaning agents, textiles, herbicides, pharmaceutical ointments, and other products; as a vulcanization accelerator in the manufacture of rubber; and in many other industrial applications.
The National Cancer Institute nominated triethanolamine for study because of its widespread use in cosmetics and other consumer products, its high potential for worker exposure due to its many industrial uses, and its potential for conversion to the carcinogen N-nitrosodiethanolamine.
Triethanolamine is degraded by the enzyme triethanolamine lyase. A corronoid-dependent shifting of the terminal hydroxyl group to the subterminal carbon atom occurs to form an unstable intermediate that forms diethanolamine and releases acetaldehyde. It is believed that the diethanolamine formed by this reaction undergoes a similar degradation route to form ethanolamine. Ethanolamine ammonia-lyase degrades the ethanolamine to acetaldehyde and ammonia. A strictly anaerobic, gram-positive, rod-shaped bacterium, strain LuTria 3, was used to degrade the triethanolamine. Acetobacterium sp. LuTria 3 was enriched and isolated with triethanolamine as sole source of energy and carbon. The new isolate differs from other species of the genus described so far by its capacity to grow with triethanolamine and its inability to utilize ethylene glycol or fructose (Frings et al., 1994).
Organisms known to start this pathway: Acetobacterium sp. LuTria 3.

Reactions in order from the starting compound:
1. triethanolamine lyase (EC 4.3.3.-): Triethanolamine => Acetaldehyde + Diethanolamine; via [Unstable Hemiaminal Intermediate]; rule bt0218: 2-Hydroxyethylamine to Hemiaminal; rule bt0219: Hemiaminal to Amine + Aldehyde; reference: Frings J, Wondrak C, Schink B. Arch Microbiol (1994) 162(1-2): 103-7.
2. triethanolamine lyase (EC 4.3.3.-): Diethanolamine => Ethanolamine + Acetaldehyde; via [Unstable Hemiaminal Intermediate]; rule bt0218: 2-Hydroxyethylamine to Hemiaminal; rule bt0219: Hemiaminal to Amine + Aldehyde; reference: Frings J, Wondrak C, Schink B. Arch Microbiol (1994) 162(1-2): 103-7.

Text map:
                             Triethanolamine
                       Acetobacterium sp. LuTria 3
                                    |
                                    |
                                    | triethanolamine lyase
                                    |
                                    v
                     [Unstable hemiaminal intermediate]
                                    |
                                    |
                                    |
                                    |
                                    v
                              Diethanolamine + Acetaldehyde ------------+
                                    |                                   |
                                    |                                   |
                                    | triethanolamine lyase             |
                                    |                                   v
                                    v                              Intermediary
                     [Unstable hemiaminal intermediate]             Metabolism
                                    |                                 (KEGG)
                                    |                                   ^
                                    |                                   |
                                    |                                   |
                                    v                                   |
                               Ethanolamine + Acetaldehyde -------------+
                                    |
                                    |
                                    |
                                    |
                                    v
                               Intermediary
                                Metabolism
                                  (KEGG)